Organism: Prochlorococcus marinus (strain NATL1A)

Member: Glycogen synthase, gene glgA (NATL1_06651), UniProt A2C167, EC 2.4.1.21
  [(1->4)-alpha-D-glucosyl](n) + ADP-alpha-D-glucose = [(1->4)-alpha-D-glucosyl](n+1) + ADP + H(+) [RHEA:18189]
  Evidence for the pathway: by sequence model
Member: 1,4-alpha-glucan branching enzyme GlgB, gene glgB (NATL1_06401), UniProt A2C142, EC 2.4.1.18
  Transfers a segment of a (1->4)-alpha-D-glucan chain to a primary hydroxy group in a similar glucan chain.
  Function: Catalyzes the formation of the alpha-1,6-glucosidic linkages in glycogen by scission of a 1,4-alpha-linked oligosaccharide from growing alpha-1,4-glucan chains and the subsequent attachment of the oligosaccharide to the alpha-1,6 position.
  Evidence for the pathway: by sequence model

Pathway: glycogen biosynthesis (glycan biosynthesis) in Prochlorococcus marinus (strain NATL1A).
